AMP biosynthesis via de novo pathway in Clostridium novyi (strain NT)

Class: Purine metabolism

Sub-pathway: AMP from IMP
Step 1 of 2: Adenylosuccinate synthetase, gene purA (NT01CX_0905), UniProt A0PXA8, EC 6.3.4.4
  IMP + L-aspartate + GTP = N(6)-(1,2-dicarboxyethyl)-AMP + GDP + phosphate + 2 H(+) [RHEA:15753]
  Cofactors: Mg(2+)
  Location: Cytoplasm
  Evidence for the pathway: by sequence model
